EC 3.4.14.1: dipeptidyl-peptidase I

Reaction catalysed:
- Release of an N-terminal dipeptide, Xaa-Yaa-|-Zaa-, except when Xaa is Arg or Lys, or Yaa or Zaa is Pro
Other names: cathepsin C; cathepsin J; dipeptidyl aminopeptidase I; dipeptidyl transferase
Comments:
- Also polymerizes dipeptide amides, arylamides and esters at neutral pH.
- Cl(-)-dependent lysosomal cysteine-type peptidase.
- Belongs to peptidase family C1.
- Formerly EC 3.4.4.9.
Class: Hydrolases (EC 3.-.-.-) > Acting on peptide bonds (peptidases) (EC 3.4.-.-) > Dipeptidyl-peptidases and tripeptidyl-peptidases (EC 3.4.14.-)
Cofactors recorded on its proteins: chloride (8)

Swiss-Prot proteins (8 in 8 organisms):
- Bos taurus (Bovine): CTSC (Q3ZCJ8)
- Canis lupus familiaris (Dog) (Canis familiaris): CTSC (O97578)
- Homo sapiens (Human): CTSC (P53634)
- Macaca fascicularis (Crab-eating macaque) (Cynomolgus monkey): CTSC (Q60HG6)
- Mus musculus (Mouse): Ctsc (P97821)
- Plasmodium falciparum (isolate 3D7): DPAP1 (Q8IIJ9)
- Pongo abelii (Sumatran orangutan) (Pongo pygmaeus abelii): CTSC (Q5RB02)
- Rattus norvegicus (Rat): Ctsc (P80067)
